Peptidoglycan biosynthesis in Christiangramia forsetii (strain DSM 17595 / CGMCC 1.15422 / KT0803) (Gramella forsetii)

Class: Cell wall biogenesis

Member: D-alanine--D-alanine ligase, gene ddl (GFO_2684), UniProt A0M4U5, EC 6.3.2.4
  2 D-alanine + ATP = D-alanyl-D-alanine + ADP + phosphate + H(+) [RHEA:11224]
  Cofactors: Mg(2+), Mn(2+)
  Location: Cytoplasm
  Function: Cell wall formation.
  Evidence for the pathway: by sequence model
Member: Phospho-N-acetylmuramoyl-pentapeptide-transferase, gene mraY (GFO_2771), UniProt A0M530, EC 2.7.8.13
  UDP-N-acetyl-alpha-D-muramoyl-L-alanyl-gamma-D-glutamyl-meso-2,6-diaminopimeloyl-D-alanyl-D-alanine + di-trans,octa-cis-undecaprenyl phosphate = di-trans,octa-cis-undecaprenyl diphospho-N-acetyl-alpha-D-muramoyl-L-alanyl-D-glutamyl-meso-2,6-diaminopimeloyl-D-alanyl-D-alanine + UMP [RHEA:28386]
  Cofactors: Mg(2+)
  Location: Cell inner membrane; Multi-pass membrane protein
  Function: Catalyzes the initial step of the lipid cycle reactions in the biosynthesis of the cell wall peptidoglycan: transfers peptidoglycan precursor phospho-MurNAc-pentapeptide from UDP-MurNAc-pentapeptide onto the lipid carrier undecaprenyl phosphate, yielding undecaprenyl-pyrophosphoryl-MurNAc-pentapeptide, known as lipid I.
  Evidence for the pathway: by sequence model
Member: UDP-N-acetylmuramate--L-alanine ligase, gene murC (GFO_2767), UniProt A0M526, EC 6.3.2.8
  UDP-N-acetyl-alpha-D-muramate + L-alanine + ATP = UDP-N-acetyl-alpha-D-muramoyl-L-alanine + ADP + phosphate + H(+) [RHEA:23372]
  Location: Cytoplasm
  Evidence for the pathway: by sequence model
Member: UDP-N-acetylmuramoylalanine--D-glutamate ligase, gene murD (GFO_2770), UniProt A0M529, EC 6.3.2.9
  UDP-N-acetyl-alpha-D-muramoyl-L-alanine + D-glutamate + ATP = UDP-N-acetyl-alpha-D-muramoyl-L-alanyl-D-glutamate + ADP + phosphate + H(+) [RHEA:16429]
  Location: Cytoplasm
  Function: Cell wall formation. Catalyzes the addition of glutamate to the nucleotide precursor UDP-N-acetylmuramoyl-L-alanine (UMA).
  Evidence for the pathway: by sequence model
Member: UDP-N-acetylglucosamine--N-acetylmuramyl-(pentapeptide) pyrophosphoryl-undecaprenol N-acetylglucosamine transferase, gene murG (GFO_2768), UniProt A0M527, EC 2.4.1.227
  di-trans,octa-cis-undecaprenyl diphospho-N-acetyl-alpha-D-muramoyl-L-alanyl-D-glutamyl-meso-2,6-diaminopimeloyl-D-alanyl-D-alanine + UDP-N-acetyl-alpha-D-glucosamine = di-trans,octa-cis-undecaprenyl diphospho-[N-acetyl-alpha-D-glucosaminyl-(1->4)]-N-acetyl-alpha-D-muramoyl-L-alanyl-D-glutamyl-meso-2,6-diaminopimeloyl-D-alanyl-D-alanine + UDP + H(+) [RHEA:31227]
  Location: Cell inner membrane; Peripheral membrane protein; Cytoplasmic side
  Evidence for the pathway: by sequence model
